Reduction, Cumulative fecundity and spawning leads to Decreased, Population trajectory
Key event relationship 2924, AOP-Wiki
Upstream event: Reduction, Cumulative fecundity and spawning
Downstream event: Decreased, Population trajectory

Part of:
- Androgen receptor agonism leading to reproduction dysfunction （in zebrafish） (AOP 496)
- Aromatase inhibition leads to reproductive toxicity (including growth and developmental toxicity) in adult female zebrafish (AOP 549)